Curated chemical-gene interactions, Comparative Toxicogenomics Database
Organism: Rodentia

The compound results in increased activity of protein:
- NR1I2 (PMID 16267138)

Interactions in context:
- [the compound results in increased activity of NR1I2 protein] which results in increased expression of ABCC2 mRNA (PMID 16267138)

Compound: Drugs, Chinese Herbal (MeSH D004365)
